ecscr (ZFIN:ZDB-GENE-050411-37)
GO-CAM causal activity model. Organism: Danio rerio.

Annotated activities:
- ecscr acts causally upstream of or within angioblast cell migration from lateral mesoderm to midline [mutant phenotype: PMID 20086248]
- ecscr has no recorded molecular function [no data found: GO_REF:0000015]